RHEA:67316: (2S,4R)-4-hydroxy-4-methylglutamate + 8 malonyl-CoA + 3 S-adenosyl-L-methionine + 8 NADPH + ATP + 11 H(+) = (2R)-3-[(2S)-3,5-dioxo-4-[(2E,4R,6R,8E,10E,12E)-4,6,12-trimethyltetradeca-2,8,10,12-tetraenoyl]pyrrolidin-2-yl]-2-hydroxy-2-methylpropanoate + AMP + 3 S-adenosyl-L-homocysteine + 8 CO2 + diphosphate + 8 NADP(+) + 8 CoA + 6 H2O

Left side:
- (2S,4R)-4-hydroxy-4-methylglutamate [(2S,4R)-4-hydroxy-4-methylglutamate(1−)]: CHEBI:167910; formula C6H10NO5, charge -1; SMILES C[C@@](O)(C[C@H]([NH3+])C(=O)[O-])C(=O)[O-]
- ATP [ATP(4−)]: CHEBI:30616; formula C10H12N5O13P3, charge -4; SMILES Nc1ncnc2c1ncn2[C@@H]1O[C@H](COP(=O)([O-])OP(=O)([O-])OP(=O)([O-])[O-])[C@@H](O)[C@H]1O
- 8 x malonyl-CoA [malonyl-CoA(5−)]: CHEBI:57384; formula C24H33N7O19P3S, charge -5; SMILES CC(C)(COP(=O)([O-])OP(=O)([O-])OC[C@H]1O[C@@H](n2cnc3c(N)ncnc32)[C@H](O)[C@@H]1OP(=O)([O-])[O-])[C@@H](O)C(=O)NCCC(=O)NCCSC(=O)CC(=O)[O-]
- 8 x NADPH [NADPH(4−)]: CHEBI:57783; formula C21H26N7O17P3, charge -4; SMILES NC(=O)C1=CN([C@@H]2O[C@H](COP(=O)([O-])OP(=O)([O-])OC[C@H]3O[C@@H](n4cnc5c(N)ncnc54)[C@H](OP(=O)([O-])[O-])[C@@H]3O)[C@@H](O)[C@H]2O)C=CC1
- 3 x S-adenosyl-L-methionine [S-adenosyl-L-methionine zwitterion]: CHEBI:59789; formula C15H23N6O5S, charge 1; SMILES C[S+](CC[C@H]([NH3+])C(=O)[O-])C[C@H]1O[C@@H](n2cnc3c(N)ncnc32)[C@H](O)[C@@H]1O
- 11 x H(+) [hydron]: CHEBI:15378; formula H, charge 1; SMILES [H+]
Right side:
- (2R)-3-[(2S)-3,5-dioxo-4-[(2E,4R,6R,8E,10E,12E)-4,6,12-trimethyltetradeca-2,8,10,12-tetraenoyl]pyrrolidin-2-yl]-2-hydroxy-2-methylpropanoate [(5S)-5-[(2R)-2-carboxylato-2-hydroxy-2-methylethyl]-2,4-dioxo-3-[(2E,4R,6R,8E,10E,12E)-4,6,12-trimethyltetradeca-2,8,10,12-tetraenoyl]pyrrolidin-3-ide]: CHEBI:167912; formula C25H33NO6, charge -2; SMILES C/C=C(C)/C=C/C=C/C[C@@H](C)C[C@@H](C)/C=C/C(=O)[C-]1C(=O)N[C@@H](C[C@@](C)(O)C(=O)[O-])C1=O
- AMP [adenosine 5'-monophosphate(2−)]: CHEBI:456215; formula C10H12N5O7P, charge -2; SMILES Nc1ncnc2c1ncn2[C@@H]1O[C@H](COP(=O)([O-])[O-])[C@@H](O)[C@H]1O
- diphosphate [diphosphate(3−)]: CHEBI:33019; formula HO7P2, charge -3; SMILES O=P([O-])([O-])OP(=O)([O-])O
- 3 x S-adenosyl-L-homocysteine [S-adenosyl-L-homocysteine zwitterion]: CHEBI:57856; formula C14H20N6O5S, charge 0; SMILES Nc1ncnc2c1ncn2[C@@H]1O[C@H](CSCC[C@H]([NH3+])C(=O)[O-])[C@@H](O)[C@H]1O
- 8 x CO2 [carbon dioxide]: CHEBI:16526; formula CO2, charge 0; SMILES O=C=O
- 8 x NADP(+) [NADP(3−)]: CHEBI:58349; formula C21H25N7O17P3, charge -3; SMILES NC(=O)c1ccc[n+]([C@@H]2O[C@H](COP(=O)([O-])OP(=O)([O-])OC[C@H]3O[C@@H](n4cnc5c(N)ncnc54)[C@H](OP(=O)([O-])[O-])[C@@H]3O)[C@@H](O)[C@H]2O)c1
- 8 x CoA [coenzyme A(4−)]: CHEBI:57287; formula C21H32N7O16P3S, charge -4; SMILES CC(C)(COP(=O)([O-])OP(=O)([O-])OC[C@H]1O[C@@H](n2cnc3c(N)ncnc32)[C@H](O)[C@@H]1OP(=O)([O-])[O-])[C@@H](O)C(=O)NCCC(=O)NCCS
- 6 x H2O [water]: CHEBI:15377; formula H2O, charge 0; SMILES O
Reaction SMILES (left to right): C[C@@](O)(C[C@H]([NH3+])C(=O)[O-])C(=O)[O-].CC(C)(COP(=O)([O-])OP(=O)([O-])OC[C@H]1O[C@@H](N2C=NC3=C2N=CN=C3N)[C@H](O)[C@@H]1OP(=O)([O-])[O-])[C@@H](O)C(=O)NCCC(=O)NCCSC(=O)CC(=O)[O-].CC(C)(COP(=O)([O-])OP(=O)([O-])OC[C@H]1O[C@@H](N2C=NC3=C2N=CN=C3N)[C@H](O)[C@@H]1OP(=O)([O-])[O-])[C@@H](O)C(=O)NCCC(=O)NCCSC(=O)CC(=O)[O-].CC(C)(COP(=O)([O-])OP(=O)([O-])OC[C@H]1O[C@@H](N2C=NC3=C2N=CN=C3N)[C@H](O)[C@@H]1OP(=O)([O-])[O-])[C@@H](O)C(=O)NCCC(=O)NCCSC(=O)CC(=O)[O-].CC(C)(COP(=O)([O-])OP(=O)([O-])OC[C@H]1O[C@@H](N2C=NC3=C2N=CN=C3N)[C@H](O)[C@@H]1OP(=O)([O-])[O-])[C@@H](O)C(=O)NCCC(=O)NCCSC(=O)CC(=O)[O-].CC(C)(COP(=O)([O-])OP(=O)([O-])OC[C@H]1O[C@@H](N2C=NC3=C2N=CN=C3N)[C@H](O)[C@@H]1OP(=O)([O-])[O-])[C@@H](O)C(=O)NCCC(=O)NCCSC(=O)CC(=O)[O-].CC(C)(COP(=O)([O-])OP(=O)([O-])OC[C@H]1O[C@@H](N2C=NC3=C2N=CN=C3N)[C@H](O)[C@@H]1OP(=O)([O-])[O-])[C@@H](O)C(=O)NCCC(=O)NCCSC(=O)CC(=O)[O-].CC(C)(COP(=O)([O-])OP(=O)([O-])OC[C@H]1O[C@@H](N2C=NC3=C2N=CN=C3N)[C@H](O)[C@@H]1OP(=O)([O-])[O-])[C@@H](O)C(=O)NCCC(=O)NCCSC(=O)CC(=O)[O-].CC(C)(COP(=O)([O-])OP(=O)([O-])OC[C@H]1O[C@@H](N2C=NC3=C2N=CN=C3N)[C@H](O)[C@@H]1OP(=O)([O-])[O-])[C@@H](O)C(=O)NCCC(=O)NCCSC(=O)CC(=O)[O-].C[S+](CC[C@H]([NH3+])C(=O)[O-])C[C@H]1O[C@@H](N2C=NC3=C2N=CN=C3N)[C@H](O)[C@@H]1O.C[S+](CC[C@H]([NH3+])C(=O)[O-])C[C@H]1O[C@@H](N2C=NC3=C2N=CN=C3N)[C@H](O)[C@@H]1O.C[S+](CC[C@H]([NH3+])C(=O)[O-])C[C@H]1O[C@@H](N2C=NC3=C2N=CN=C3N)[C@H](O)[C@@H]1O.NC1=NC=NC2=C1N=CN2[C@@H]1O[C@H](COP(=O)([O-])OP(=O)([O-])OP(=O)([O-])[O-])[C@@H](O)[C@H]1O.NC(=O)C1=CN([C@@H]2O[C@H](COP(=O)([O-])OP(=O)([O-])OC[C@H]3O[C@@H](N4C=NC5=C4N=CN=C5N)[C@H](OP(=O)([O-])[O-])[C@@H]3O)[C@@H](O)[C@H]2O)C=CC1.NC(=O)C1=CN([C@@H]2O[C@H](COP(=O)([O-])OP(=O)([O-])OC[C@H]3O[C@@H](N4C=NC5=C4N=CN=C5N)[C@H](OP(=O)([O-])[O-])[C@@H]3O)[C@@H](O)[C@H]2O)C=CC1.NC(=O)C1=CN([C@@H]2O[C@H](COP(=O)([O-])OP(=O)([O-])OC[C@H]3O[C@@H](N4C=NC5=C4N=CN=C5N)[C@H](OP(=O)([O-])[O-])[C@@H]3O)[C@@H](O)[C@H]2O)C=CC1.NC(=O)C1=CN([C@@H]2O[C@H](COP(=O)([O-])OP(=O)([O-])OC[C@H]3O[C@@H](N4C=NC5=C4N=CN=C5N)[C@H](OP(=O)([O-])[O-])[C@@H]3O)[C@@H](O)[C@H]2O)C=CC1.NC(=O)C1=CN([C@@H]2O[C@H](COP(=O)([O-])OP(=O)([O-])OC[C@H]3O[C@@H](N4C=NC5=C4N=CN=C5N)[C@H](OP(=O)([O-])[O-])[C@@H]3O)[C@@H](O)[C@H]2O)C=CC1.NC(=O)C1=CN([C@@H]2O[C@H](COP(=O)([O-])OP(=O)([O-])OC[C@H]3O[C@@H](N4C=NC5=C4N=CN=C5N)[C@H](OP(=O)([O-])[O-])[C@@H]3O)[C@@H](O)[C@H]2O)C=CC1.NC(=O)C1=CN([C@@H]2O[C@H](COP(=O)([O-])OP(=O)([O-])OC[C@H]3O[C@@H](N4C=NC5=C4N=CN=C5N)[C@H](OP(=O)([O-])[O-])[C@@H]3O)[C@@H](O)[C@H]2O)C=CC1.NC(=O)C1=CN([C@@H]2O[C@H](COP(=O)([O-])OP(=O)([O-])OC[C@H]3O[C@@H](N4C=NC5=C4N=CN=C5N)[C@H](OP(=O)([O-])[O-])[C@@H]3O)[C@@H](O)[C@H]2O)C=CC1.[H+].[H+].[H+].[H+].[H+].[H+].[H+].[H+].[H+].[H+].[H+]>>C/C=C(C)/C=C/C=C/C[C@@H](C)C[C@@H](C)/C=C/C(=O)[C-]1C(=O)N[C@@H](C[C@@](C)(O)C(=O)[O-])C1=O.NC1=NC=NC2=C1N=CN2[C@@H]1O[C@H](COP(=O)([O-])[O-])[C@@H](O)[C@H]1O.NC1=NC=NC2=C1N=CN2[C@@H]1O[C@H](CSCC[C@H]([NH3+])C(=O)[O-])[C@@H](O)[C@H]1O.NC1=NC=NC2=C1N=CN2[C@@H]1O[C@H](CSCC[C@H]([NH3+])C(=O)[O-])[C@@H](O)[C@H]1O.NC1=NC=NC2=C1N=CN2[C@@H]1O[C@H](CSCC[C@H]([NH3+])C(=O)[O-])[C@@H](O)[C@H]1O.O=C=O.O=C=O.O=C=O.O=C=O.O=C=O.O=C=O.O=C=O.O=C=O.O=P([O-])([O-])OP(=O)([O-])O.NC(=O)C1=CC=C[N+]([C@@H]2O[C@H](COP(=O)([O-])OP(=O)([O-])OC[C@H]3O[C@@H](N4C=NC5=C4N=CN=C5N)[C@H](OP(=O)([O-])[O-])[C@@H]3O)[C@@H](O)[C@H]2O)=C1.NC(=O)C1=CC=C[N+]([C@@H]2O[C@H](COP(=O)([O-])OP(=O)([O-])OC[C@H]3O[C@@H](N4C=NC5=C4N=CN=C5N)[C@H](OP(=O)([O-])[O-])[C@@H]3O)[C@@H](O)[C@H]2O)=C1.NC(=O)C1=CC=C[N+]([C@@H]2O[C@H](COP(=O)([O-])OP(=O)([O-])OC[C@H]3O[C@@H](N4C=NC5=C4N=CN=C5N)[C@H](OP(=O)([O-])[O-])[C@@H]3O)[C@@H](O)[C@H]2O)=C1.NC(=O)C1=CC=C[N+]([C@@H]2O[C@H](COP(=O)([O-])OP(=O)([O-])OC[C@H]3O[C@@H](N4C=NC5=C4N=CN=C5N)[C@H](OP(=O)([O-])[O-])[C@@H]3O)[C@@H](O)[C@H]2O)=C1.NC(=O)C1=CC=C[N+]([C@@H]2O[C@H](COP(=O)([O-])OP(=O)([O-])OC[C@H]3O[C@@H](N4C=NC5=C4N=CN=C5N)[C@H](OP(=O)([O-])[O-])[C@@H]3O)[C@@H](O)[C@H]2O)=C1.NC(=O)C1=CC=C[N+]([C@@H]2O[C@H](COP(=O)([O-])OP(=O)([O-])OC[C@H]3O[C@@H](N4C=NC5=C4N=CN=C5N)[C@H](OP(=O)([O-])[O-])[C@@H]3O)[C@@H](O)[C@H]2O)=C1.NC(=O)C1=CC=C[N+]([C@@H]2O[C@H](COP(=O)([O-])OP(=O)([O-])OC[C@H]3O[C@@H](N4C=NC5=C4N=CN=C5N)[C@H](OP(=O)([O-])[O-])[C@@H]3O)[C@@H](O)[C@H]2O)=C1.NC(=O)C1=CC=C[N+]([C@@H]2O[C@H](COP(=O)([O-])OP(=O)([O-])OC[C@H]3O[C@@H](N4C=NC5=C4N=CN=C5N)[C@H](OP(=O)([O-])[O-])[C@@H]3O)[C@@H](O)[C@H]2O)=C1.CC(C)(COP(=O)([O-])OP(=O)([O-])OC[C@H]1O[C@@H](N2C=NC3=C2N=CN=C3N)[C@H](O)[C@@H]1OP(=O)([O-])[O-])[C@@H](O)C(=O)NCCC(=O)NCCS.CC(C)(COP(=O)([O-])OP(=O)([O-])OC[C@H]1O[C@@H](N2C=NC3=C2N=CN=C3N)[C@H](O)[C@@H]1OP(=O)([O-])[O-])[C@@H](O)C(=O)NCCC(=O)NCCS.CC(C)(COP(=O)([O-])OP(=O)([O-])OC[C@H]1O[C@@H](N2C=NC3=C2N=CN=C3N)[C@H](O)[C@@H]1OP(=O)([O-])[O-])[C@@H](O)C(=O)NCCC(=O)NCCS.CC(C)(COP(=O)([O-])OP(=O)([O-])OC[C@H]1O[C@@H](N2C=NC3=C2N=CN=C3N)[C@H](O)[C@@H]1OP(=O)([O-])[O-])[C@@H](O)C(=O)NCCC(=O)NCCS.CC(C)(COP(=O)([O-])OP(=O)([O-])OC[C@H]1O[C@@H](N2C=NC3=C2N=CN=C3N)[C@H](O)[C@@H]1OP(=O)([O-])[O-])[C@@H](O)C(=O)NCCC(=O)NCCS.CC(C)(COP(=O)([O-])OP(=O)([O-])OC[C@H]1O[C@@H](N2C=NC3=C2N=CN=C3N)[C@H](O)[C@@H]1OP(=O)([O-])[O-])[C@@H](O)C(=O)NCCC(=O)NCCS.CC(C)(COP(=O)([O-])OP(=O)([O-])OC[C@H]1O[C@@H](N2C=NC3=C2N=CN=C3N)[C@H](O)[C@@H]1OP(=O)([O-])[O-])[C@@H](O)C(=O)NCCC(=O)NCCS.CC(C)(COP(=O)([O-])OP(=O)([O-])OC[C@H]1O[C@@H](N2C=NC3=C2N=CN=C3N)[C@H](O)[C@@H]1OP(=O)([O-])[O-])[C@@H](O)C(=O)NCCC(=O)NCCS.[H]O[H].[H]O[H].[H]O[H].[H]O[H].[H]O[H].[H]O[H]
Status: approved, chemically balanced.

Enzymes curated in Swiss-Prot (1 proteins, 1 organisms):
- Hapsidospora irregularis: tasC, Trans-enoyl reductase tasC (A0A0F7GFI5; physiological direction left-to-right; experimental; PMID:25885659)

Literature: PMID:25885659
